Organism: Chromobacterium violaceum (strain ATCC 12472 / DSM 30191 / JCM 1249 / CCUG 213 / NBRC 12614 / NCIMB 9131 / NCTC 9757 / MK)

Sub-pathway: dUMP from dCTP (dUTP route)
Step 1 of 2: dCTP deaminase, gene dcd (CV_3554), UniProt Q7NS72, EC 3.5.4.13
  dCTP + H2O + H(+) = dUTP + NH4(+) [RHEA:22680]
  Evidence for the pathway: by sequence model
Step 2 of 2: Deoxyuridine 5'-triphosphate nucleotidohydrolase, gene dut (CV_3081), UniProt Q7MBE8, EC 3.6.1.23
  dUTP + H2O = dUMP + diphosphate + H(+) [RHEA:10248]
  Cofactors: Mg(2+)
  Evidence for the pathway: by sequence model

Pathway: dUMP biosynthesis (pyrimidine metabolism) in Chromobacterium violaceum (strain ATCC 12472 / DSM 30191 / JCM 1249 / CCUG 213 / NBRC 12614 / NCIMB 9131 / NCTC 9757 / MK).
